ING4 complex (ING4, MYST2, C1orf149, PHF15)

Organism: Homo sapiens

Subunits:
Chromatin modification-related protein MEAF6 (MEAF6, UniProt Q9HAF1). Component of the NuA4 histone acetyltransferase complex which is involved in transcriptional activation of select genes principally by acetylation of nucleosomal histone H4 and H2A. This modification may both alter nucleosome - DNA interactions and promote interaction of the modified histones with other proteins which positively regulate transcription. Component of the HBO1 complex which has a histone H4-specific acetyltransferase activity, a reduced activity toward histone H3 and is responsible for the bulk of histone H4 acetylation in vivo. Component of the MOZ/MORF complex which has a histone H3 acetyltransferase activity.
Inhibitor of growth protein 4 (ING4, UniProt Q9UNL4). Component of the HBO1 complex which has a histone H4-specific acetyltransferase activity, a reduced activity toward histone H3 and is responsible for the bulk of histone H4 acetylation in vivo. Through chromatin acetylation it may function in DNA replication. May inhibit tumor progression by modulating the transcriptional output of signaling pathways which regulate cell proliferation. Can suppress brain tumor angiogenesis through transcriptional repression of RELA/NFKB3 target genes when complexed with RELA. May also specifically suppress loss of contact inhibition elicited by activated oncogenes such as MYC. Represses hypoxia inducible factor's (HIF) activity by interacting with HIF prolyl hydroxylase 2 (EGLN1).
Histone acetyltransferase KAT7 (KAT7, UniProt O95251), EC 2.3.1.48. Component of the HBO1 complex which has a histone H4-specific acetyltransferase activity, a reduced activity toward histone H3 and is responsible for the bulk of histone H4 acetylation in vivo. Through chromatin acetylation it may regulate DNA replication and act as a coactivator of TP53-dependent transcription. Specifically represses AR-mediated transcription.
Protein Jade-2 (JADE2, UniProt Q9NQC1). Component of the HBO1 complex which has a histone H4-specific acetyltransferase activity, a reduced activity toward histone H3 and is responsible for the bulk of histone H4 acetylation in vivo.